ANGEL1: innate immunity interactions
Curated in InnateDB. Organism: Homo sapiens.

ZNF414 interacts with ANGEL1 (physical association). anti tag coimmunoprecipitation, epithelial cell, embryonic kidney cell line, PMID 26186194